MNXR178432: RXN0-4741.c

Reaction: (2S,3S)-2-methylcitrate (MNXM1108544) + G6195-MONOMER (MNXM521717) = MONOMER0-2421 (MNXM570872)
Not balanced or not checked.
Compounds:
- (2S,3S)-2-methylcitrate (MNXM1108544; chebi:58853), C7H7O7, charge -3, SMILES C[C@H](C(=O)[O-])[C@@](O)(CC(=O)[O-])C(=O)[O-]
- G6195-MONOMER (MNXM521717; seedM:cpd29261)
- MONOMER0-2421 (MNXM570872; seedM:cpd29376)

The same reaction in each source database:
- ModelSEED rxn28662 (RXN0-4741.c): (2S,3S)-2-hydroxybutane-1,2,3-tricarboxylate + G6195-MONOMER = MONOMER0-2421
